CGRPergic neurotransmission at the vascular level
Heteroreceptors Modulating CGRP Release at Neurovascular Junction: Potential Therapeutic Implications on Some Vascular-Related Diseases. Abimael González-Hernández, et al. Biomed Res Int. 2016;2016:2056786. PMC5223010, F3

CGRPergic neurotransmission at the vascular level. (a) CGRPergic sensory neurons play an important role in the modulation of vascular tone. Indeed, CGRP (from perivascular sensory neurons) can be released from primary afferent fibers. Certainly, CGRP can be also released after activation of TRPV1 channels by capsaicin; if this stimulation is strong enough, an antidromic conduction may be induced and probably also an axonal reflex. Furthermore, a strong stimulus in the periphery could reach the spinal dorsal horn by PAF and consequently could be sent to supraspinal sites. (b) The CGRP release induced by antidromic stimulation, axonal reflex, or activation of TRPV1 channels can be modulated by several heteroreceptors. Most of the heteroreceptors are described as GPCR. Certainly, prejunctional activation of α 2A/2C-adrenoceptors, 5-HT1B/1F, D2-like, H3, and probably Y1/2 receptors inhibits the CGRPergic neurotransmission in the systemic vasculature. These heteroreceptors are coupled to G i/o proteins and activation of this system is classically related to inhibition of neurotransmitter release. It is interesting to note that activation of α 2A/2C-adrenoceptors and Y1/2 receptors supports the role of the sympathetic nerves modulating CGRPergic transmission by noradrenaline and neuropeptide Y (a cotransmitter of sympathetic nerves). (c) At cellular level, the responses to CGRP are mainly mediated by an increase in cAMP by activation of CGRP receptors coupled to Gsα proteins. This atypical receptor belongs to the metabotropic GPCR superfamily and to be functional the CGRP receptor are composed of tree proteins forming a CRLR-RAMP1-RCP complex. At vascular level, the increase in cAMP induces vasorelaxation by a direct (vascular smooth muscle cell) and indirect (K+ATP channels) effect. Furthermore, the NOS pathway can be activated. In addition, recruitment of several intracellular signaling involving ERKs or CREBs may be related to the fact that CGRP has protective properties by attenuation of vascular smooth muscle proliferation, hyperplasia inhibition, and stimulation of endothelial cell proliferation. AC, adenylyl cyclase; cAMP, cyclic adenosine monophosphate; CGRP, calcitonin gene-related peptide; CRLR, calcitonin receptor-like receptor; CREB, cAMP response element-binding protein; GPCR, G-protein-coupled receptors; ERKs, extracellular signal-related kinases; K+ATP, ATP-sensitive potassium channel; NOS, nitric oxide synthase; PAF, primary afferent fibers; PKA, protein kinase A; RAMP1, receptor activity-modifying protein 1; RCP receptor component protein; TRPV1, transient receptor potential vanilloid 1.
